MYNN: pathway-derived functional interactions
Reactome functional interaction network. Organism: Homo sapiens.

MYNN is acted on by [expression control] EP300, GATA1.